EC 1.7.3.6: hydroxylamine oxidase (cytochrome)

Other names: HAO; hydroxylamine oxidase; hydroxylamine oxidoreductase
Class: Oxidoreductases (EC 1.-.-.-) > Acting on other nitrogenous compounds as donors (EC 1.7.-.-) > With oxygen as acceptor (EC 1.7.3.-)
Reaction catalysed:
- hydroxylamine + O2 = nitrite + H2O + H(+)
Rhea reactions: hydroxylamine + O2 = nitrite + H2O + H(+) (RHEA:19969)
Comments:
- The enzyme from the heterotrophic nitrifying bacterium Paracoccus denitrificans contains three to five non-heme, non-iron-sulfur iron atoms and interacts with cytochrome c556 and pseudoazurin.
- Under anaerobic conditions in vitro only nitrous oxide is formed.
- Presumably nitroxyl is released and combines with a second nitroxyl to give nitrous oxide and water.
- When oxygen is present, nitrite is formed.
- Formerly EC 1.7.3.4.
